1-deoxy-D-xylulose 5-phosphate biosynthesis in Yersinia pestis (strain Pestoides F)

Class: Metabolic intermediate biosynthesis

Sub-pathway: 1-deoxy-D-xylulose 5-phosphate from D-glyceraldehyde 3-phosphate and pyruvate
Step 1 of 1: 1-deoxy-D-xylulose-5-phosphate synthase, gene dxs (YPDSF_2812), UniProt A4TPG2, EC 2.2.1.7
  D-glyceraldehyde 3-phosphate + pyruvate + H(+) = 1-deoxy-D-xylulose 5-phosphate + CO2 [RHEA:12605]
  Cofactors: Mg(2+), thiamine diphosphate
  Function: Catalyzes the acyloin condensation reaction between C atoms 2 and 3 of pyruvate and glyceraldehyde 3-phosphate to yield 1-deoxy-D-xylulose-5-phosphate (DXP).
  Evidence for the pathway: by sequence model
